Possible Homo sapiens genes, matched automatically to the figure's text: NOD1, NLRP3, NAIP, NLRC4

Caption: Simplified signal transduction pathway diagrams for representative NLRs and STAND proteins. Signalling of NLR proteins is complex and occurs in a family-dependent manner. One of the earliest-characterized NLRs, NOD1 (nucleotide oligomerization domain protein 1), directly interacts with MAMPs such as LPS and activates the transcription factor NF-κB, resulting in the of release pro-inflammatory cytokines (; ). The NLRC (NLR family, CARD containing) and NLRP (NLR family, PYD containing) family members have also been demonstrated to release pro-inflammatory cytokines through the activation of caspase-1, mediated by CARD/PYD domain interactions directly with caspase-1 or through the ASC (apoptosis-associated speck-like protein containing a CARD) adaptor protein (; ). However, there is a large body of evidence suggesting there is no direct interaction between these proteins and their stimuli. Members of the NAIP family of NLRs function as sensors in cooperation with NLRC proteins, which act as adaptors (; ; ). The cooperation of NAIP proteins with NLRP proteins is yet to be determined, but has been speculated (). NLRP and NLRC proteins have been implicated in the activation of pyroptosis through ASC-dependent and independent caapase-1 activation (; ; ). Activation of NLRP and NLRC proteins results in the formation of large oligomeric assemblies termed inflammasomes (; ; ; ; ). The NOD-containing apoptotic protease-activating factor 1 (APAF-1) has been demonstrated to activate caspase-9-mediated apoptosis through direct interaction with cytosolic cytochrome c, released from a disrupted mitochondrial matrix (; ). Like NLRC proteins, activated APAF-1 forms a large oligomeric assembly, the apoptosome, but in a 1:1 stoichiometry with cytochrome c (; ). Little is known about the signalling pathways of plant NLRs in comparison with their animal counterparts. What is clear is that stimulus detection can occur in a direct or indirect manner, and that self-association of N-terminal signalling domains is vital for NLR signalling (Bernoux et al., ; ; ,). However, upstream and downstream signalling partners for most plant NLRs remain elusive.
Paper: Animal NLRs provide structural insights into plant NLR function. Adam Bentham, et al. Ann Bot. 2017 Mar;119(5):698-702. PMC5378188, F2
Pathway figure: Simplified signal transduction pathway diagrams for representative NLRs and STAND proteins
